Organism: Homo sapiens
Category: Metabolite Pathway / Drug Action

## Reactions
1. Transport: 3 Sodium [Extracellular Space] + Calcium [Cytosol] => Calcium [Extracellular Space] + 3 Sodium [Cytosol]; transporter: Sodium/calcium exchanger 1 (SLC8A1)
2. Transport: Potassium [Cytosol] => Potassium [Extracellular Space]; transporter: Potassium channel subfamily K member 1 (KCNK1), ATP-sensitive inward rectifier potassium channel (IKATP) (KCNJ8, ABCC8, KCNJ11, ABCC9), Voltage-gated rapid delayed rectifying potassium channel (IKr) (KCNE2, KCNH2, ALG10B), Inward rectifier potassium channel (IK1) (KCNJ2, KCNJ4), Voltage-gated slow delayed rectifying potassium channel (IK5) (KCNQ1, KCNE1), Voltage-gated ultra rapid delayed rectifying potassium channel (DLG1, KCNA5), Voltage-gated rapidly activating transient outward delayed rectifying potassium channel (IKto) (KCNIP2, KCND3), Acetylcholine-activated potassium channel (IKACh) (KCNJ5, KCNJ3)
3. Transport: Sodium [Extracellular Space] + Potassium [Cytosol] => Sodium [Cytosol] + Potassium [Extracellular Space]; transporter: Potassium/sodium hyperpolarization-activated cyclic nucleotide-gated channel 4 (HCN4)
4. Transport: 3 Sodium [Cytosol] + 2 Potassium [Extracellular Space] => 3 Sodium [Extracellular Space] + 2 Potassium [Cytosol]; transporter: Sodium/potassium ATPase (ATP1B2, ATP1A1, ATP1B1, FXYD2, ATP1A4, ATP1A2, ATP1B3, ATP1A3)
5. Transport: Sodium [Extracellular Space] => Sodium [Cytosol]; transporter: Voltage-gated sodium channel (INa) (SCN5A, SNTB1, SNTB2, SNTA1)
6. Transport: Calcium [Extracellular Space] => Calcium [Cytosol]; transporter: Voltage-gated T-type calcium channel (ICaT) (CACNA1G, CACNA1H), Voltage-depenent L-type calcium channel (CACNA2D2, CACNB1, CACNA1C)
7. Transport: Calcium [Cytosol] => Calcium [sarcoplasmic reticulum]; transporter: Ryanodine receptor 2 (RYR2)
8. Adenosine triphosphate [Cardiomyocyte, Cytosol] + Water [Cardiomyocyte, Cytosol] + Calcium [Cardiomyocyte, Cytosol] => Adenosine diphosphate [Cardiomyocyte, Cytosol] + Phosphate [Cardiomyocyte, Cytosol] + Calcium [Cardiomyocyte, sarcoplasmic reticulum]; catalysed by Sarcoplasmic/endoplasmic reticulum calcium ATPase 2 (ATP2A2) in sarcoplasmic reticulum; EC 3.6.3.8
9. Troponin + Calcium => Calcium_Troponin; in Cytoplasm

## Regulation
Inhibition (-): Inhibition of Voltage-depenent L-type calcium channel; Amlodipine [Extracellular Space]; Voltage-depenent L-type calcium channel (CACNA2D2, CACNA1C, CACNB1) [Cell Membrane]
Activation (+): cAMP-dependent protein kinase catalytic subunit alpha (PRKACA) [Cytosol]; cAMP-dependent protein kinase type I-alpha regulatory subunit (PRKAR1A) [Cytosol]; G-protein signalling cascade; Beta-1 adrenergic receptor (ADRB1) [Cell Membrane]
Activation (+): cAMP-dependent protein kinase catalytic subunit alpha (PRKACA) [Cytosol]; cAMP-dependent protein kinase catalytic subunit alpha activates Voltage-depenent L-type calcium channel; Voltage-depenent L-type calcium channel (CACNA2D2, CACNA1C, CACNB1) [Cell Membrane]
Activation (+): cAMP-dependent protein kinase catalytic subunit alpha (PRKACA) [Cytosol]; cAMP-dependent protein kinase catalytic subunit alpha activates Ryanodine receptor 2; Ryanodine receptor 2 (RYR2) [sarcoplasmic reticulum]
Activation (+): Calcium [Cytosol]; Calcium activates Ryanodine receptor 2; Ryanodine receptor 2 (RYR2) [sarcoplasmic reticulum]
Activation (+): G-protein signalling cascade; Muscarinic acetylcholine receptor M2 (CHRM2) [Cell Membrane]; Acetylcholine-activated potassium channel (IKACh) (KCNJ5, KCNJ3)
Inhibition (-): Cardiac phospholamban inhibits Sarcoplasmic/endoplasmic reticulum calcium ATPase 2; Sarcoplasmic/endoplasmic reticulum calcium ATPase 2 (ATP2A2); Cardiac phospholamban (PLN) [sarcoplasmic reticulum]
[Calcium:Troponin] activates (+) Tropomyosin (TPM1, TPM2)

## Linked pathways
Muscle Contraction via Tropomyosin; Inhibition of Voltage-depenent L-type calcium channel; G-protein signalling cascade; Cardiac phospholamban inhibits Sarcoplasmic/endoplasmic reticulum calcium ATPase 2; cAMP-dependent protein kinase catalytic subunit alpha activates Voltage-depenent L-type calcium channel; cAMP-dependent protein kinase catalytic subunit alpha activates Ryanodine receptor 2; Calcium activates Ryanodine receptor 2

## Proteins
Sodium/potassium-transporting ATPase subunit alpha-3 (ATP1A3, P13637); Ryanodine receptor 2 (RYR2, Q92736); ATP-binding cassette sub-family C member 8 (ABCC8, Q09428); Sodium channel protein type 5 subunit alpha (SCN5A, Q14524); ATPase, (Na+)/K+ transporting, beta 4 polypeptide (B7ZKV8); Sodium/potassium-transporting ATPase subunit gamma (FXYD2, P54710); Beta-1-syntrophin (SNTB1, Q13884); Troponin; ATP-binding cassette sub-family C member 9 (ABCC9, O60706); Sodium/potassium-transporting ATPase subunit beta-3 (ATP1B3, P54709); Potassium voltage-gated channel subfamily A member 5 (KCNA5, P22460); Disks large homolog 1 (DLG1, Q12959); Sarcoplasmic/endoplasmic reticulum calcium ATPase 2 (ATP2A2, P16615); Sodium/calcium exchanger 1 (SLC8A1, P32418); Inward rectifier potassium channel 2 (KCNJ2, P63252); Muscarinic acetylcholine receptor M2 (CHRM2, P08172); cAMP-dependent protein kinase catalytic subunit alpha (PRKACA, P17612); Sodium/potassium-transporting ATPase subunit beta-1 (ATP1B1, P05026); Sodium/potassium-transporting ATPase subunit beta-2 (ATP1B2, P14415); Voltage-dependent L-type calcium channel subunit alpha-1C (CACNA1C, Q13936); Potassium voltage-gated channel subfamily H member 2 (KCNH2, Q12809); Beta-2-syntrophin (SNTB2, Q13425); Alpha-1-syntrophin (SNTA1, Q13424); Potassium voltage-gated channel subfamily KQT member 1 (KCNQ1, P51787); Sodium/potassium-transporting ATPase subunit alpha-4 (ATP1A4, Q13733); Cardiac phospholamban (PLN, P26678); Potassium/sodium hyperpolarization-activated cyclic nucleotide-gated channel 4 (HCN4, Q9Y3Q4); Sodium/potassium-transporting ATPase subunit alpha-1 (ATP1A1, P05023); Voltage-dependent calcium channel subunit alpha-2/delta-2 (CACNA2D2, Q9NY47); Voltage-dependent T-type calcium channel subunit alpha-1G (CACNA1G, O43497); ATP-sensitive inward rectifier potassium channel 11 (KCNJ11, Q14654); Voltage-dependent T-type calcium channel subunit alpha-1H (CACNA1H, O95180); Voltage-dependent L-type calcium channel subunit beta-1 (CACNB1, Q02641); Beta-1 adrenergic receptor (ADRB1, P08588); cAMP-dependent protein kinase type I-alpha regulatory subunit (PRKAR1A, P10644); Potassium voltage-gated channel subfamily E member 1 (KCNE1, P15382); Kv channel-interacting protein 2 (KCNIP2, Q9NS61); Potassium voltage-gated channel subfamily E member 2 (KCNE2, Q9Y6J6); G protein-activated inward rectifier potassium channel 1 (KCNJ3, P48549); G protein-activated inward rectifier potassium channel 4 (KCNJ5, P48544); Inward rectifier potassium channel 4 (KCNJ4, P48050); Potassium voltage-gated channel subfamily D member 3 (KCND3, Q9UK17); Potassium channel subfamily K member 1 (KCNK1, O00180); Sodium/potassium-transporting ATPase subunit alpha-2 (ATP1A2, P50993); ATP-sensitive inward rectifier potassium channel 8 (KCNJ8, Q15842); Putative Dol-P-Glc:Glc(2)Man(9)GlcNAc(2)-PP-Dol alpha-1,2-glucosyltransferase (ALG10B, Q5I7T1); Tropomyosin beta chain (TPM2, P07951); Tropomyosin alpha-1 chain (TPM1, P09493)

## Metabolites
Adenosine diphosphate; Adenosine triphosphate; Amlodipine; Calcium; Phosphate; Potassium; Sodium; Water

## Description
Amlodipine, trade name Norvasc, is a dihydropyridine calcium channel blocker (CCB) prescribed to treat hypertension and exertion-related angina. The drug acts directly on vascular smooth muscle to cause peripheral vasodilation. Amlodipine inhibits the influx of calcium ions into vascular smooth muscle and cardiac muscle to bind calmodulin. Inhibition of calcium bound calmodulin prevents activation of myosin light chain kinase and phosphorylation of the regulatory light chain subunit of myosin, this inhibits an integral part of muscle contractions. The net effect is decreased contractility of arterial smooth muscle and increased vasodilation resulting in a decrease in blood pressure. Amlodipine has arterial selectivity due to alternative splicing of the channel and has little effect on cardiac muscle.

## References
PMID 26341621, PMID 28598202, PMID 1316612, PMID 8392192, PMID 7959794, PMID 9880589, PMID 10766861, PMID 10762351, PMID 1385409, PMID 1309651, PMID 7916667, PMID 2430951, PMID 7536695, PMID 14702039, PMID 12953268

Pathway: Amlodipine Action Pathway (SMP0000376, PW000391)